Type: synthetic organic

Targets:
1. mitochondrial pyruvate carrier 1 [Mpc1] (inhibitor, inhibition; pIC50 6.7; rat; PMID 1156402)
2. mitochondrial pyruvate carrier 2 [Mpc2] (inhibitor, inhibition; pIC50 6.7; rat; PMID 1156402)

Ligand: α-cyanocinnamate